Possible Homo sapiens genes, matched automatically to the figure's text: MAOB, SRM, P4HB, AOC3, OAT, GATM, MCCC2, MTFR1, FECH, NEK3, DGKZ, PARM1, ADIPOR2, PHKA2, TTTY15, SFN, TP53TG1, STK35

Caption: In the upper panels, a graphical depiction of relationships within and across conditions for a small pathway related to prostate cancer identified by a recent paper () is shown. The two networks in (a) and (b) show biweight midcorrelations observed among these genes within this pathway in noncancerous and cancerous subjects, respectively, using the Monzon data. In the lower panels, relationships within and across conditions for a network of 12 genes greedily built up from a seed of PARM1 are shown, based on meta-analysis posterior probabilities of DC (but again illustrated using the Monzon data for (c) noncancerous and (d) cancerous subjects). In both sets of panels, deepness of color indicates strength of correlation, where correlations of magnitude 0.5 or greater receive the deepest hue; see the color bar. These figures appear in color in the electronic version of this article.
Paper: An Empirical Bayesian Approach for Identifying Differential Coexpression in High-Throughput Experiments. John A. Dawson, et al. Biometrics. ;68(2):455-465. PMC3482945, Figure 3
Pathway figure: Pathway related to prostate cancer
